# adrenodoxin-NADP+ reductase
EC 1.18.1.6
Class: Oxidoreductases > Acting on iron-sulfur proteins as donors > With NAD+ or NADP+ as acceptor
Systematic name: reduced adrenodoxin:NADP+ oxidoreductase
Also called: adrenodoxin reductase; nicotinamide adenine dinucleotide phosphate-adrenodoxin reductase; AdR; NADPH:adrenal ferredoxin oxidoreductase; NADPH-adrenodoxin reductase

[Reaction]
  2 reduced adrenodoxin + NADP+ + H+ = 2 oxidized adrenodoxin + NADPH

[Reactions in KEGG]
  2 Reduced adrenal ferredoxin + NADP+ + H+ <=> 2 Oxidized adrenal ferredoxin + NADPH (R10159)

[Substrates]
  reduced adrenodoxin; NADP+; H+

[Products]
  oxidized adrenodoxin; NADPH

[Comment]
  A flavoprotein (FAD). The enzyme, which transfers electrons from NADPH to adrenodoxin molecules, is the first component of the mitochondrial cytochrome P-450 electron transfer systems, and is involved in the biosynthesis of all steroid hormones.

[Orthologs]
  adrenodoxin-NADP+ reductase (FDXR, K18914): human FDXR; budding yeast ARH1; Arabidopsis AT4G32360

[History]
  EC 1.18.1.6 created 1965 as EC 1.6.99.4, transferred 1972 as EC 1.6.7.1, transferred 1978 to EC 1.18.1.2, part transferred 2012 to EC 1.18.1.6, modified 2016

[References]
  Omura T et al. Isolation from adrenal cortex of a nonheme iron protein and a flavoprotein functional as a reduced triphosphopyridine nucleotide-cytochrome P-450 reductase. Arch Biochem Biophys 117:660-673 (1966)
  Chu JW and Kimura T. Studies on adrenal steroid hydroxylases. Molecular and catalytic properties of adrenodoxin reductase (a flavoprotein). J Biol Chem 248:2089-94 (1973) PMID:4144106
  Sugiyama T and Yamano T. Purification and crystallization of NADPH-adrenodoxin reductase from bovine adrenocortical mitochondria. FEBS Lett 52:145-8 (1975) PMID:235468
  Hanukoglu I and Jefcoate CR. Mitochondrial cytochrome P-450sec. Mechanism of electron transport by adrenodoxin. J Biol Chem 255:3057-61 (1980) PMID:6766943
  Hanukoglu I and Hanukoglu Z. Stoichiometry of mitochondrial cytochromes P-450, adrenodoxin and adrenodoxin reductase in adrenal cortex and corpus luteum. Implications for membrane organization and gene regulation. Eur J Biochem 157:27-31 (1986) PMID:3011431
  Hanukoglu I and Gutfinger T. cDNA sequence of adrenodoxin reductase. Identification of NADP-binding sites in oxidoreductases. Eur J Biochem 180:479-84 (1989) PMID:2924777
  Ziegler GA et al. The structure of adrenodoxin reductase of mitochondrial P450 systems: electron transfer for steroid biosynthesis. J Mol Biol 289:981-90 (1999) PMID:10369776
